Relations of Homo sapiens CD99 in Comparative Toxicogenomics Database, through Pathway Commons
Gene-to-gene relations here were derived automatically, often by joining two papers through a shared chemical. They need not mean that one gene acts on the other.

CD99 has its expression controlled by FGF2 [PMID 37664457]; INS [PMID 28628672]; NOG [PMID 27188386].
CD99 is affected by 3-isobutyl-1-methyl-7H-xanthine [PMID 28628672]; 4,4'-sulfonyldiphenol [PMID 34186270]; Bisphenol B [PMID 34186270]; CGP 52608 [PMID 28238834]; N(alpha)-methyl-L-tryptophan [PMID 31054353]; Selenium [PMID 19244175]; Vitamin E [PMID 19244175]; all-trans-retinoic acid [PMID 33167477]; bis(2-ethylhexyl) phthalate [PMID 31163220]; bisphenol A [PMID 28628672, 34186270]; bisphenol F [PMID 28628672]; caffeine [PMID 35688186]; cannabidiol [PMID 27932991]; dexamethasone [PMID 28628672]; dorsomorphin [PMID 27188386]; doxorubicin [PMID 29385562, 29803840]; indometacin [PMID 28628672]; ivermectin [PMID 32959892]; nickel sulfate [PMID 22714537]; phenylmercury acetate [PMID 26272509, 27188386]; tert-butyl hydroperoxide [PMID 15336504]; thimerosal [PMID 27188386]; trichostatin A [PMID 24935251, 26272509, 27188386]; valproic acid [PMID 19101580, 23179753, 24383497, 26272509, 27188386, 28001369].
CD99 is in a complex with RORA.